Relations of Homo sapiens ZNF131 in Comparative Toxicogenomics Database, through Pathway Commons

ZNF131 is affected by 2,3,7,8-tetrachlorodibenzodioxine [PMID 21632981]; N(alpha)-methyl-L-tryptophan [PMID 31054353]; Resveratrol [PMID 23557933]; Selenium [PMID 19244175]; Vitamin E [PMID 19244175]; Zinc deficiency [PMID 18593933]; all-trans-retinoic acid [PMID 33167477]; benzo[a]pyrene [PMID 20106945, 21632981]; benzo[a]pyrene diol epoxide I [PMID 19150397, 20018196]; cadmium dichloride [PMID 26472689]; cyclosporin A [PMID 20106945]; deguelin [PMID 33512557]; dicrotophos [PMID 28302478]; doxorubicin [PMID 29803840]; entinostat [PMID 27188386]; formaldehyde [PMID 20655997]; hydrogen peroxide [PMID 20044591]; methylmercury chloride [PMID 28001369]; silicon dioxide [PMID 25351596]; urethane [PMID 28818685]; valproic acid [PMID 23179753, 24383497, 25979313, 27188386, 28001369].